Inosine
Homo sapiens, Comparative Toxicogenomics Database, MeSH D007288

Inosine results in increased expression of protein:
- FASLG (PMID 16419169)

Interactions in context:
- ADA alternative form results in decreased abundance of Inosine (PMID 16221767)
- ADA protein results in increased abundance of Inosine (PMID 16221767)
- Inosine inhibits the reaction [Cesium-137 results in increased expression of and affects the localization of H2AX protein modified form] (PMID 32941855)
- Inosine inhibits the reaction [Cesium-137 results in increased expression of and affects the localization of TP53BP1 protein] (PMID 32941855)

Effects on cell and tissue processes:
- [chromium hexavalent ion results in decreased adenosine to inosine editing] which results in decreased abundance of Inosine, in HEK293 Cells (PMID 31433169)
- Inosine inhibits the reaction [Cesium-137 results in increased cellular response to gamma radiation], in Bronchi, Epithelial Cells, Cell Line, Transformed (PMID 32941855)
- [[Melatonin co-treated with ortho-topolin riboside] affects inosine metabolic process] which affects the abundance of Inosine, in Lung, Cell Line, Tumor (PMID 38325522)
- [[Melatonin co-treated with ortho-topolin riboside] affects inosine metabolic process] which results in decreased abundance of Inosine, in A549 Cells (PMID 38325522)
- [ortho-topolin riboside affects inosine metabolic process] which affects the abundance of Inosine, in Lung, Cell Line, Tumor (PMID 38325522)
- [ortho-topolin riboside affects inosine metabolic process] which results in decreased abundance of Inosine, in A549 Cells (PMID 38325522)
- [Ribavirin affects inosine metabolic process] which results in decreased abundance of Inosine, in Lung, Cell Line, Tumor (PMID 36529159)
- [Methotrexate affects nucleotide metabolic process] which results in decreased abundance of Inosine, in Breast, Cell Line, Tumor (PMID 34953855)
- [Pyrimethamine affects nucleotide metabolic process] which results in decreased abundance of Inosine, in Breast, Cell Line, Tumor (PMID 34953855)
- [ruxolitinib affects nucleotide metabolic process] which results in increased abundance of Inosine, in Breast, Cell Line, Tumor (PMID 34953855)
- Inosine inhibits the reaction [Cesium-137 results in increased positive regulation of response to DNA damage stimulus], in Bronchi, Epithelial Cells, Cell Line, Transformed, Chromosomes (PMID 32941855)
- Inosine inhibits the reaction [[Cesium-137 results in increased positive regulation of response to DNA damage stimulus] which results in increased expression of and affects the localization of H2AX protein modified form], in Bronchi, Epithelial Cells, Cell Line, Transformed, Chromosomes (PMID 32941855)
- Inosine inhibits the reaction [[Cesium-137 results in increased positive regulation of response to DNA damage stimulus] which results in increased expression of and affects the localization of TP53BP1 protein], in Bronchi, Epithelial Cells, Cell Line, Transformed, Chromosomes (PMID 32941855)
- [Cantharidin affects regulation of cellular metabolic process] which results in decreased abundance of Inosine, in Hepatocytes, Cell Line (PMID 32726682)
- [Zoledronic Acid affects regulation of cellular metabolic process] which results in decreased abundance of Inosine, in Kidney Tubules, Proximal, Epithelial Cells, Cell Line (PMID 28871336)
- [chromium hexavalent ion affects RNA modification] which results in decreased abundance of Inosine, in HEK293 Cells (PMID 31433169)
